# AMPK group

Organism: Homo sapiens
Source: Phospho.ELM

Substrates and sites (13):
- HNF4A (hepatocyte nuclear factor 4 alpha): S313 SDPGKIKRLRSQVQVSLEDYI; PMID 12740371
- LIPE (lipase E, hormone sensitive type): S855 PIAEPMRRSVSEAALAQPQGP; PMID 16188906, 2537200, 15308678
- PRKAA2 (protein kinase AMP-activated catalytic subunit alpha 2): T172 NMMSDGEFLRTSCGSPNYAAP; PMID 10642499
- ACACB (acetyl-CoA carboxylase beta): S222 TRVPTMRPSMSGLHLVKRGRE; PMID 12488245
- PFKFB2 (6-phosphofructo-2-kinase/fructose-2,6-biphosphatase 2): S466 NQTPVRMRRNSFTPLSSSNTI; PMID 12853467
- PFKFB3 (6-phosphofructo-2-kinase/fructose-2,6-biphosphatase 3): S461 KGPNPLMRRNSVTPLASPEPT; PMID 12065600
- ACACA (acetyl-CoA carboxylase alpha): S80 GLALHIRSSMSGLHLVKQGRD; S1201 RGNIPTLNRMSFSSNLNHYGM; PMID 11052978, 19176702, 18303014, 17276402, 15371448, 2900138
- IRS1 (insulin receptor substrate 1): S794 ARHQHLRLSTSSGRLLYAATA; PMID 20135346
- KPNA2 (karyopherin subunit alpha 2): S105 QATQAARKLLSREKQPPIDNI; PMID 15342649
- CASP6 (caspase 6): S257 ELLTLVNRKVSQRRVDFCKDP; PMID 15273717
- EP300 (EP300 lysine acetyltransferase): S89 KQLSELLRSGSSPNLNMGVGG; PMID 11020388, 12590608
- PRKAA1 (protein kinase AMP-activated catalytic subunit alpha 1): T174 NMMSDGEFLRTSCGSPNYAAP; PMID 15980064, 19376078
- EEF2K (eukaryotic elongation factor 2 kinase): S78 RYSSSGSPANSFHFKEAWKHA; S366 KCGSPRVRTLSGSRPPLLRPL; S398 VTFDSLPSSPSSATPHSQKLD; PMID 14709557
